Reaction: 1D-myo-inositol 1,4-bisphosphate + Dag hs 18 2 18 2 = Pail4p hs 18 2 18 2 + H2O
Not balanced or not checked.
Compounds:
- 1D-myo-inositol 1,4-bisphosphate (MNXM1103941; chebi:58282), C6H10O12P2, charge -4, SMILES O=P([O-])([O-])O[C@H]1[C@H](O)[C@@H](O)[C@H](OP(=O)([O-])[O-])[C@@H](O)[C@H]1O
- Dag hs 18 2 18 2 (MNXM146139; biggM:dag_hs_18_2_18_2)
- Pail4p hs 18 2 18 2 (MNXM147574; biggM:pail4p_hs_18_2_18_2)
- H2O (WATER; mnx:WATER), H2O, charge 0, SMILES [H]O[H]

The same reaction in each source database:
- BiGG: H+ + 1D-myo-Inositol 1,4-bisphosphate + Dag hs 18 2 18 2[c] = H2O H2O + Pail4p hs 18 2 18 2[c]

Names: PI4PLC 18 2 18 2

Source identifiers: BiGG PI4PLC_18_2_18_2
MetaNetX MNXR102805
